Phosphoribosylformylglycinamidine cyclo-ligase (gene PURM, UniProt Q1JJ82, HMDBP13440); also called AIR synthase, AIRS, Phosphoribosyl-aminoimidazole synthetase

Organism: Streptococcus pyogenes MGAS10270
EC: 6.3.3.1
Domains: AIRS (PF00586), AIRS_C (PF02769)

Pathways
Biosynthesis of secondary metabolites (map01110); IMP biosynthesis via de novo pathway; Purine metabolism (map00230)

Associated metabolites
Acetamidine

Gene Ontology
Biological process: 'de novo' IMP biosynthetic process
Cellular component: cytoplasm
Molecular function: ATP binding; phosphoribosylformylglycinamidine cyclo-ligase activity

References
PMID 16636287